Reaction: (E)-(indol-3-yl)acetaldehyde oxime (MNXM1364301) [side 1] = (E)-(indol-3-yl)acetaldehyde oxime (MNXM1364301) [side 2]
Mass and charge balanced. Transport between compartments.
Compounds:
- (E)-(indol-3-yl)acetaldehyde oxime (MNXM1364301; chebi:17545), C10H10N2O, charge 0, SMILES O/N=C/CC1=CNC2=C1C=CC=C2

The same reaction in each source database:
- ModelSEED: 3-Indoleacetaldoxime [inside] = 3-Indoleacetaldoxime [outside]

Names: TR_met897_c_g

Source identifiers: ModelSEED rxn33482
MetaNetX MNXR180323
